MNXR120521: reaction in the MetaNetX namespace

Reaction: a nonadecane-2,4,6,8,10,12,14,16,18-nononyl-[acp] (MNXM163870) = a 2-[4-(2,4-dihydroxy-6-methylphenyl)-2,4-dioxobutyl]-4,6-dihydroxybenzoyl-[acp] (MNXM164686) + 2 H2O (WATER)
Mass and charge balanced.
Compounds:
- a nonadecane-2,4,6,8,10,12,14,16,18-nononyl-[acp] (MNXM163870; metacycM:CPD-18209), C32H43N3O17PS*2, charge -1, SMILES [*]N[C@@H](COP(=O)([O-])OCC(C)(C)[C@@H](O)C(=O)NCCC(=O)NCCSC(=O)CC(=O)CC(=O)CC(=O)CC(=O)CC(=O)CC(=O)CC(=O)CC(C)=O)C([*])=O
- a 2-[4-(2,4-dihydroxy-6-methylphenyl)-2,4-dioxobutyl]-4,6-dihydroxybenzoyl-[acp] (MNXM164686; metacycM:CPD-18266), C32H39N3O15PS*2, charge -1, SMILES [*]N[C@@H](COP(=O)([O-])OCC(C)(C)[C@@H](O)C(=O)NCCC(=O)NCCSC(=O)C1=C(CC(=O)CC(=O)C2=C(O)C=C(O)C=C2C)C=C(O)C=C1O)C([*])=O
- H2O (WATER; mnx:WATER), H2O, charge 0, SMILES [H]O[H]
EC numbers: 2.3.1

The same reaction in each source database:
- MetaCyc RXN-16943: a nonadecane-2,4,6,8,10,12,14,16,18-nononyl-[acp] => a 2-[4-(2,4-dihydroxy-6-methylphenyl)-2,4-dioxobutyl]-4,6-dihydroxybenzoyl-[acp] + 2 H2O
- ModelSEED rxn42562: CPD-18209 = 2 H2O + CPD-18266
